Type II diabetes mellitus - Homo sapiens (human)
KEGG pathway hsa04930
Organism: Homo sapiens (human) (Eukaryotes > Animals > Mammals > Primates)
Class: Human Diseases > Endocrine and metabolic disease

Insulin resistance is strongly associated with type II diabetes. "Diabetogenic" factors including FFA, TNFalpha and cellular stress induce insulin resistance through inhibition of IRS1 functions. Serine/threonine phosphorylation, interaction with SOCS, regulation of the expression, modification of the cellular localization, and degradation represent the molecular mechanisms stimulated by them. Various kinases (ERK, JNK, IKKbeta, PKCzeta, PKCtheta and mTOR) are involved in this process. The development of type II diabetes requires impaired beta-cell function. Chronic hyperglycemia has been shown to induce multiple defects in beta-cells. Hyperglycemia has been proposed to lead to large amounts of reactive oxygen species (ROS) in beta-cells, with subsequent damage to cellular components including PDX-1. Loss of PDX-1, a critical regulator of insulin promoter activity, has also been proposed as an important mechanism leading to beta-cell dysfunction. Although there is little doubt as to the importance of genetic factors in type II diabetes, genetic analysis is difficult due to complex interaction among multiple susceptibility genes and between genetic and environmental factors. Genetic studies have therefore given very diverse results. Kir6.2 and IRS are two of the candidate genes. It is known that Kir6.2 and IRS play central roles in insulin secretion and insulin signal transmission, respectively.

Interactions and regulation:
  Key: -> activation, -| inhibition, => induced expression, =| repressed expression, --- binding, -+- dissociation, ..> indirect effect, -/- lost interaction, ... state change.
  ADIPOQ ..> SLC2A4
  INS -> INSR
  INSR -> IRS1; IRS1/IRS4/IRS2
  INSR ..> MAPK1/MAPK3
  IRS1/IRS4/IRS2 -> PIK3CA group (PIK3CA, PIK3CB, PIK3CD, PIK3R1, PIK3R2, PIK3R3, P3R3URF-PIK3R3)
  PIK3CA group ..> SLC2A4; MTOR; PRKCZ
  PRKCZ -| IRS1/IRS4/IRS2 (phosphorylation)
  MTOR -| IRS1/IRS4/IRS2 (phosphorylation)
  IRS1 -> PIK3CA group
  MAPK1/MAPK3 ..> IRS1/IRS4/IRS2
  TNF ..> IKBKB; MAPK8/MAPK9/MAPK10; MTOR
  MAPK8/MAPK9/MAPK10 -| IRS1/IRS4/IRS2 (phosphorylation)
  MAPK8/MAPK9/MAPK10 is linked to Fatty acid (relation type not given)
  IKBKB -| IRS1/IRS4/IRS2 (phosphorylation)
  IKBKB is linked to Fatty acid (relation type not given)
  SOCS4 group (SOCS4, SOCS1, SOCS2, SOCS3) -| IRS1/IRS4/IRS2; INSR
  PRKCD/PRKCE -| IRS1/IRS4/IRS2 (phosphorylation)
  PRKCD/PRKCE is linked to D-Glucose (relation type not given)
  PDX1 => INS
  ABCC8 is linked to ATP (relation type not given)
  ABCC8 ..> CACNA1A group (CACNA1A, CACNA1B, CACNA1C, CACNA1D, CACNA1E, CACNA1G)
  CACNA1A group is linked to INS via Calcium cation
  KCNJ11 is linked to ATP and Potassium cation (relation type not given)
  KCNJ11 ..> CACNA1A group
  MAFA => INS
  SLC2A2 is linked to D-Glucose (relation type not given)
  GCK group (GCK, HK1, HK2, HK3, HKDC1) is linked to D-Glucose (relation type not given)
  GCK group ..> PKLR/PKM
  PKLR/PKM is linked to Pyruvate (relation type not given)

Genes:
  P3R3URF-PIK3R3 (110117499): P3R3URF-PIK3R3 readthrough [K02649]
  SOCS4 (122809): suppressor of cytokine signaling 4 [K04697]
  MTOR (2475): mechanistic target of rapamycin kinase [K07203; EC 2.7.11.1]
  GCK (2645): glucokinase [K12407; EC 2.7.1.2]
  HK1 (3098): hexokinase 1 [K00844; EC 2.7.1.1]
  HK2 (3099): hexokinase 2 [K00844; EC 2.7.1.1]
  HK3 (3101): hexokinase 3 [K00844; EC 2.7.1.1]
  IKBKB (3551): inhibitor of nuclear factor kappa B kinase subunit beta [K07209; EC 2.7.11.10]
  INS (3630): insulin [K04526]
  INSR (3643): insulin receptor [K04527; EC 2.7.10.1]
  PDX1 (3651): pancreatic and duodenal homeobox 1 [K07594]
  IRS1 (3667): insulin receptor substrate 1 [K16172]
  KCNJ11 (3767): potassium inwardly rectifying channel subfamily J member 11 [K05004]
  MAFA (389692): MAF bZIP transcription factor A [K07595]
  PIK3CA (5290): phosphatidylinositol-4,5-bisphosphate 3-kinase catalytic subunit alpha [K00922; EC 2.7.1.153]
  PIK3CB (5291): phosphatidylinositol-4,5-bisphosphate 3-kinase catalytic subunit beta [K00922; EC 2.7.1.153]
  PIK3CD (5293): phosphatidylinositol-4,5-bisphosphate 3-kinase catalytic subunit delta [K00922; EC 2.7.1.153]
  PIK3R1 (5295): phosphoinositide-3-kinase regulatory subunit 1 [K02649]
  PIK3R2 (5296): phosphoinositide-3-kinase regulatory subunit 2 [K02649]
  PKLR (5313): pyruvate kinase L/R [K12406; EC 2.7.1.40]
  PKM (5315): pyruvate kinase M1/2 [K00873; EC 2.7.1.40]
  PRKCD (5580): protein kinase C delta [K06068; EC 2.7.11.13]
  PRKCE (5581): protein kinase C epsilon [K06068, K18050; EC 2.7.11.13, 2.7.11.13]
  PRKCZ (5590): protein kinase C zeta [K18952; EC 2.7.11.13]
  MAPK1 (5594): mitogen-activated protein kinase 1 [K04371; EC 2.7.11.24]
  MAPK3 (5595): mitogen-activated protein kinase 3 [K04371; EC 2.7.11.24]
  MAPK8 (5599): mitogen-activated protein kinase 8 [K04440; EC 2.7.11.24]
  MAPK9 (5601): mitogen-activated protein kinase 9 [K04440; EC 2.7.11.24]
  MAPK10 (5602): mitogen-activated protein kinase 10 [K04440; EC 2.7.11.24]
  SLC2A2 (6514): solute carrier family 2 member 2 [K07593]
  SLC2A4 (6517): solute carrier family 2 member 4 [K07191]
  ABCC8 (6833): ATP binding cassette subfamily C member 8 [K05032]
  TNF (7124): tumor necrosis factor [K03156]
  CACNA1A (773): calcium voltage-gated channel subunit alpha1 A [K04344]
  CACNA1B (774): calcium voltage-gated channel subunit alpha1 B [K04849]
  CACNA1C (775): calcium voltage-gated channel subunit alpha1 C [K04850]
  CACNA1D (776): calcium voltage-gated channel subunit alpha1 D [K04851]
  CACNA1E (777): calcium voltage-gated channel subunit alpha1 E [K04852]
  HKDC1 (80201): hexokinase domain containing 1 [K00844; EC 2.7.1.1]
  IRS4 (8471): insulin receptor substrate 4 [K17446]
  PIK3R3 (8503): phosphoinositide-3-kinase regulatory subunit 3 [K02649]
  SOCS1 (8651): suppressor of cytokine signaling 1 [K04694]
  IRS2 (8660): insulin receptor substrate 2 [K07187]
  SOCS2 (8835): suppressor of cytokine signaling 2 [K04695]
  CACNA1G (8913): calcium voltage-gated channel subunit alpha1 G [K04854]
  SOCS3 (9021): suppressor of cytokine signaling 3 [K04696]
  ADIPOQ (9370): adiponectin, C1Q and collagen domain containing [K07296]

Compounds on the reference map, across all species:
ATP; Pyruvate; D-Glucose; Calcium cation; Fatty acid; Potassium cation

Diseases:
  Type 2 diabetes mellitus (H00409)

Drugs:
  Acetohexamide (JP18/USP/INN); Chlorpropamide (JP18/USP/INN); Glipizide (USP/INN); Glyburide (USP); Tolazamide (JAN/USP/INN); Tolbutamide (JAN/USP/INN); Glimepiride (JP18/USP/INN); Repaglinide (JAN/USP/INN); Nateglinide (JP18/USP/INN); Glymidine sodium (JAN/USAN/INN); Gliclazide (JP18/INN); Glyclopyramide (JAN/INN); Mitiglinide calcium hydrate (JP18); Carbutamide (INN); Glibornuride (USAN/INN); Gliquidone (INN); Insulin human (USP/INN); Insulin glargine (USAN/INN); Ertiprotafib (USAN/INN); Insulin aspart (USP/INN); Insulin lispro (USP/INN); Insulin detemir (USAN/INN); Insulin glulisine (USAN/INN); Linogliride (USAN/INN); Linogliride fumarate (USAN); Tolbutamide sodium, sterile; Metahexamide (INN); Glisoxepide (INN); Piragliatin (USAN); Insulin degludec (USAN/INN); Insulin glargine and lixisenatide; Dorzagliatin (USAN); Insulin degludec and liraglutide; Cadisegliatin (USAN)

Related pathways:
  Apoptosis; Insulin signaling pathway; Adipocytokine signaling pathway; Maturity onset diabetes of the young

References:
  Stumvoll M et al. Type 2 diabetes: principles of pathogenesis and therapy. Lancet 365:1333-46 (2005) doi:10.1016/S0140-6736(05)61032-X
  Gual P et al. Positive and negative regulation of insulin signaling through IRS-1 phosphorylation. Biochimie 87:99-109 (2005) doi:10.1016/j.biochi.2004.10.019
  Henquin JC. Triggering and amplifying pathways of regulation of insulin secretion by glucose. Diabetes 49:1751-60 (2000) doi:10.2337/diabetes.49.11.1751
  Chandra J et al. Role of apoptosis in pancreatic beta-cell death in diabetes. Diabetes 50 Suppl 1:S44-7 (2001) doi:10.2337/diabetes.50.2007.S44
  Kaneto H et al. Oxidative stress, ER stress, and the JNK pathway in type 2 diabetes. J Mol Med 83:429-39 (2005) doi:10.1007/s00109-005-0640-x
  Sakai K et al. Mitochondrial reactive oxygen species reduce insulin secretion by pancreatic beta-cells. Biochem Biophys Res Commun 300:216-22 (2003) doi:10.1016/S0006-291X(02)02832-2
  Kaneto H et al. Activation of the hexosamine pathway leads to deterioration of pancreatic beta-cell function through the induction of oxidative stress. J Biol Chem 276:31099-104 (2001) doi:10.1074/jbc.M104115200
  Matsuoka T et al. Glycation-dependent, reactive oxygen species-mediated suppression of the insulin gene promoter activity in HIT cells. J Clin Invest 99:144-50 (1997) PMID:9011569
  Sharma A et al. The reduction of insulin gene transcription in HIT-T15 beta cells chronically exposed to high glucose concentration is associated with the loss of RIPE3b1 and STF-1 transcription factor expression. Mol Endocrinol 9:1127-34 (1995) PMID:7491105
  Robertson RP. Chronic oxidative stress as a central mechanism for glucose toxicity in pancreatic islet beta cells in diabetes. J Biol Chem 279:42351-4 (2004) doi:10.1074/jbc.R400019200
  Eto K et al. Role of NADH shuttle system in glucose-induced activation of mitochondrial metabolism and insulin secretion. Science 283:981-5 (1999) PMID:9974390
  Novelli M et al. Metabolic and functional studies on isolated islets in a new rat model of type 2 diabetes. Mol Cell Endocrinol 175:57-66 (2001) doi:10.1016/S0303-7207(01)00400-2
  Yang SN and Berggren PO. Beta-cell CaV channel regulation in physiology and pathophysiology. Am J Physiol Endocrinol Metab 288:E16-28 (2005) doi:10.1152/ajpendo.00042.2004
